Pathway figure: Lonicera Caerulea Juice Alleviates Alcoholic Liver Disease by Regulating Intestinal Flora and the FXR-FGF15 Signaling Pathway
Paper: Lonicera Caerulea Juice Alleviates Alcoholic Liver Disease by Regulating Intestinal Flora and the FXR-FGF15 Signaling Pathway. Baixi Zhang, et al. Nutrients. 2023 Sep;15(18):4025. PMC10534805, F9
Text mining of the figure suggests these Homo sapiens genes: MICE, TG, BAS, CYP7A1, PPARA, MUC2, MUC4

Caption: Combination of existing research conclusions and the results of this study. Potential protective mechanism of LCJ against alcohol-induced intestinal injury (). The upward arrow represents an increase, while the downward arrow represents a decrease.
